Lgr6 (MGI:MGI:2441805)
GO-CAM causal activity model. Organism: Mus musculus.

Annotated activities:
- Lgr6 acts causally upstream of or within tissue regeneration (occurs in digit epithelium) [PMID 26460010]
- Lgr6 acts causally upstream of or within tissue regeneration (occurs in nail) [PMID 26460010]
- Lgr6 has no recorded molecular function [GO_REF:0000015]
- Lgr6 acts causally upstream of or within bone regeneration (occurs in limb digit) [PMID 26460010]
- Lgr6 acts causally upstream of or within tissue regeneration (occurs in limb digit) [PMID 26460010]